RHEA:42064: cyclic GMP-AMP synthase

Enzyme classification: EC 2.7.7.86, cyclic GMP-AMP synthase
Equation: GTP + ATP = 2',3'-cGAMP + 2 diphosphate
Left side:
- GTP [GTP(4−)]: CHEBI:37565; formula C10H12N5O14P3, charge -4; SMILES Nc1nc2c(ncn2[C@@H]2O[C@H](COP(=O)([O-])OP(=O)([O-])OP(=O)([O-])[O-])[C@@H](O)[C@H]2O)c(=O)[nH]1
- ATP [ATP(4−)]: CHEBI:30616; formula C10H12N5O13P3, charge -4; SMILES Nc1ncnc2c1ncn2[C@@H]1O[C@H](COP(=O)([O-])OP(=O)([O-])OP(=O)([O-])[O-])[C@@H](O)[C@H]1O
Right side:
- 2',3'-cGAMP [2'-3'-cGAMP(2−)]: CHEBI:143093; formula C20H22N10O13P2, charge -2; SMILES Nc1nc2c(ncn2[C@@H]2O[C@@H]3COP(=O)([O-])O[C@H]4[C@@H](O)[C@H](n5cnc6c(N)ncnc65)O[C@@H]4COP(=O)([O-])O[C@@H]2[C@@H]3O)c(=O)[nH]1
- 2 x diphosphate [diphosphate(3−)]: CHEBI:33019; formula HO7P2, charge -3; SMILES O=P([O-])([O-])OP(=O)([O-])O
Reaction SMILES (left to right): NC1=NC2=C(N=CN2[C@@H]2O[C@H](COP(=O)([O-])OP(=O)([O-])OP(=O)([O-])[O-])[C@@H](O)[C@H]2O)C(=O)N1.NC1=NC=NC2=C1N=CN2[C@@H]1O[C@H](COP(=O)([O-])OP(=O)([O-])OP(=O)([O-])[O-])[C@@H](O)[C@H]1O>>NC1=NC2=C(/N=C\N2[C@@H]2O[C@@H]3COP(=O)([O-])O[C@H]4[C@@H](O)[C@H](N5/C=N\C6=C5N=CN=C6N)O[C@@H]4COP(=O)([O-])O[C@@H]2[C@@H]3O)C(=O)N1.O=P([O-])([O-])OP(=O)([O-])O.O=P([O-])([O-])OP(=O)([O-])O
Status: approved, chemically balanced.
Gene Ontology function: GO:0061501 2',3'-cyclic GMP-AMP synthase activity
Cross-references: KEGG R10462; MetaCyc RXN-14337
Comment: Multiple reaction: RHEA:23748 and RHEA:23924.

Enzymes curated in Swiss-Prot (18 proteins, 18 organisms):
- Aethina tumida (Small hive beetle): cGLR, Cyclic GMP-AMP synthase-like receptor (P0DXB8; physiological direction left-to-right; experimental; PMID:37379839)
- Asbolus verrucosus (Blue death-feigning beetle): cGLR, Cyclic GMP-AMP synthase-like receptor (A0A482WD11; physiological direction left-to-right; experimental; PMID:37379839)
- Ctenocephalides felis (Cat flea): cGLR, Cyclic GMP-AMP synthase-like receptor (P0DXB5; physiological direction left-to-right; experimental; PMID:37379839)
- Drosophila melanogaster (Fruit fly): cGlr2, Cyclic GMP-AMP synthase-like receptor 2 (A8DYP7; physiological direction left-to-right; experimental; PMID:34261128)
- Exaiptasia diaphana (Tropical sea anemone) (Aiptasia pulchella): cGLR, Cyclic GMP-AMP synthase-like receptor (A0A913XCT1; physiological direction left-to-right; experimental; PMID:37379839)
- Frankliniella occidentalis (Western flower thrips) (Euthrips occidentalis): cGLR, Cyclic GMP-AMP synthase-like receptor (A0A6J1SUS3; physiological direction left-to-right; experimental; PMID:37379839)
- Homo sapiens (Human): CGAS, Cyclic GMP-AMP synthase (Q8N884; physiological direction left-to-right; experimental; PMID:23258413, PMID:23707061, PMID:23722159, PMID:25131990, PMID:28934246, PMID:29976794, PMID:30799039, PMID:31142647, PMID:32814054, PMID:33542149, PMID:37802025, PMID:38740774)
- Hydra vulgaris (Hydra) (Hydra attenuata): cGLR, Cyclic GMP-AMP synthase-like receptor (A0A8B6XWW9; physiological direction left-to-right; experimental; PMID:37379839)
- Microplitis demolitor (Parasitoid wasp): cGLR, Cyclic GMP-AMP synthase-like receptor (P0DXB6; physiological direction left-to-right; experimental; PMID:37379839)
- Mus musculus (Mouse): Cgas, Cyclic GMP-AMP synthase (Q8C6L5; physiological direction left-to-right; experimental; PMID:23647843, PMID:28963528, PMID:29976794, PMID:30007416, PMID:32814054, PMID:23258413)
- Nematostella vectensis (Starlet sea anemone): v1g211400, Cyclic GMP-AMP synthase (A7SFB5; physiological direction left-to-right; experimental; PMID:26300263)
- Nicrophorus vespilloides (Boreal carrion beetle): cGLR, Cyclic GMP-AMP synthase-like receptor (P0DXB7; physiological direction left-to-right; experimental; PMID:37379839)
- Pocillopora damicornis (Cauliflower coral) (Millepora damicornis): cGLR, Cyclic GMP-AMP synthase-like receptor (A0A3M6TIF0; physiological direction left-to-right; experimental; PMID:37379839)
- Stylophora pistillata (Smooth cauliflower coral): cGLR2, Cyclic GMP-AMP synthase-like receptor 2 (A0A2B4RNI3; physiological direction left-to-right; experimental; PMID:37379839)
- Sus scrofa (Pig): CGAS, Cyclic GMP-AMP synthase (I3LM39; physiological direction left-to-right; experimental; PMID:23722159)
- Tribolium castaneum (Red flour beetle): TcasGA2_TC003965, Cyclic GMP-AMP synthase-like receptor (D6WI29; physiological direction left-to-right; experimental; PMID:34261127)
- Trichogramma pretiosum (Parasitoid wasp): cGLR, Cyclic GMP-AMP synthase-like receptor (P0DXB4; physiological direction left-to-right; experimental; PMID:37379839)
- Bos taurus (Bovine): CGAS, Cyclic GMP-AMP synthase (E1BGN7; physiological direction left-to-right; by similarity)

Literature: PMID:23722158, PMID:23258413, PMID:26300263
